PPHLN1: innate immunity interactions
Curated in InnateDB. Organism: Homo sapiens.

- APP physically associates with PPHLN1 (physical association). protein array, PMID 21832049
- BMI1 physically associates with PPHLN1 (physical association). coimmunoprecipitation, epithelial cell, prostate gland, PMID 24457600